iSFxv_1172: Aromatic Acid Breakdown
Organism: Shigella flexneri 2002017
4 reactions and 8 genes.

1. OPET decarboxylase (OPETDC)
   5-Carboxy-2-oxohept-3-enedioate → 2-Hydroxyhepta-2-4-dienedioate + CO2  (cytosol)
   Genes: SFxv_4778

2. HPA permease (3HOXPACt2pp)
   3 Hydroxyphenylacetic acid [periplasm] + H+ [periplasm] → 3 Hydroxyphenylacetic acid [cytosol] + H+ [cytosol]
   Genes: SFxv_4772

3. HPA monooxygenase (3HPAOX), EC 1.14.14.9, 1.14.13.3
   3 Hydroxyphenylacetic acid + H+ + NADH + O2 → 3-4-Dihydroxyphenylacetate + H2O + NAD+  (cytosol)
   Genes: SFxv_4767 and hpaB

4. Phenylacetic acid transport via outer membrane porin (PACt1)
   Phenylacetic acid [extracellular space] ⇌ Phenylacetic acid [periplasm]
   Genes: phoE [SFxv_0306] or ompF [SFxv_1001] or ompN [SFxv_2039] or ompC [SFxv_2535]

Genes: SFxv_4778, SFxv_4772, phoE, ompF, ompN, ompC, SFxv_4767, hpaB